# Carbonic anhydrases
Class: enzyme

Members:
1. carbonic anhydrase 1: CA1 (carbonic anhydrase 1)
2. carbonic anhydrase 2: CA2 (carbonic anhydrase 2)
3. carbonic anhydrase 4: CA4 (carbonic anhydrase 4)
4. carbonic anhydrase 5A: CA5A (carbonic anhydrase 5A)
5. carbonic anhydrase 7: CA7 (carbonic anhydrase 7)
6. carbonic anhydrase 9: CA9 (carbonic anhydrase 9)
7. carbonic anhydrase 12: CA12 (carbonic anhydrase 12)
8. carbonic anhydrase 13: CA13 (carbonic anhydrase 13)
9. carbonic anhydrase 14: CA14 (carbonic anhydrase 14)